# Bromobenzene-3,4-oxide <=> 4-Bromophenol
KEGG reaction R07073

Equation
Bromobenzene-3,4-oxide <=> 4-Bromophenol

Compounds
* 4-Bromophenol (C14453, C6H5BrO)
* Bromobenzene-3,4-oxide (C14839, C6H5BrO)

Substrate-product pairs
* 4-Bromophenol / Bromobenzene-3,4-oxide (RC01752)

Pathways
* Metabolism of xenobiotics by cytochrome P450 (map00980)

Comment
* non enzymatic
